Quipazine
Mus musculus, Comparative Toxicogenomics Database, MeSH D011814

Quipazine analog results in increased activity of protein:
- Taar1 (PMID 19725810)

Interactions in context:
- [Quipazine analog results in increased activity of TAAR1 protein] which results in increased abundance of Cyclic AMP (PMID 19725810)
